Reaction: S-adenosyl-L-methionine:catechol O-methyltransferase
KEGG reaction R04887

Equation:
S-Adenosyl-L-methionine + 3,4-Dihydroxymandelate <=> S-Adenosyl-L-homocysteine + 3-Methoxy-4-hydroxymandelate

Compounds:
* S-Adenosyl-L-methionine (C00019, C15H22N6O5S)
* S-Adenosyl-L-homocysteine (C00021, C14H20N6O5S)
* 3,4-Dihydroxymandelate (C05580, C8H8O5)
* 3-Methoxy-4-hydroxymandelate (C05584, C9H10O5)

Substrate-product pairs:
* S-Adenosyl-L-methionine / S-Adenosyl-L-homocysteine (RC00003)
* 3,4-Dihydroxymandelate / 3-Methoxy-4-hydroxymandelate (RC00392)

Pathways:
* Tyrosine metabolism (map00350)
* Metabolic pathways (map01100)

Enzymes:
* catechol O-methyltransferase (EC 2.1.1.6)

Orthologs:
* catechol O-methyltransferase (COMT, TOMT, K00545): human TOMT, COMT, LRTOMT
